EC 3.4.24.65: macrophage elastase (BRENDA) (part 2 of 3)
Reaction: Hydrolysis of soluble and insoluble elastin. Specific cleavages are also produced at -Ala14-/-Leu- and -Tyr16-/-Leu- in the B chain of insulin

Yen, C.Y.; Chen, C.H.; Chang, C.H.; Tseng, H.F.; Liu, S.Y.; Chuang, L.Y.; Wen, C.H.; Chang, H.W. Matrix metalloproteinases (MMP) 1 and MMP10 but not MMP12 are potential oral cancer markers (2009), Biomarkers, 14, 244-249.
Organisms: Homo sapiens
Source tissue: gingiva; neck platysma muscle; oral squamous cell carcinoma cell
Cloning: expression analysis of MMP12 in cancerous and healthy oral tissues, overview
Application: diagnostics (MMP12 is a no effect level oral cancer marker in neck tissue and gingiva)
Names used: matrix metalloproteinase 12; MMP12

Cheng, P.; Jiang, F.H.; Zhao, L.M.; Dai, Q.; Yang, W.Y.; Zhu, L.M.; Wang, B.J.; Xu, C.; Bao, Y.J.; Zhang, Y.J. Human macrophage metalloelastase correlates with angiogenesis and prognosis of gastric carcinoma (2010), Digest. Dis. Sci., 55, 3138-3146.
Organisms: Homo sapiens
Natural substrates and products: Elastin + H2O -> ?; HME has the ability to convert plasminogen into angiostatin, an essential and potent inhibitor of endothelial cell proliferation and tumor angiogenesis
Function: physiological function (HME is able to degrade extracellular matrix components such as elastin and is involved in tissue remodeling processes. Overexpression of HME is strongly correlated with the reduced angiogenesis and vascular invasion of gastric carcinoma)
Localisation: extracellular
Source tissue: gastric adenocarcinoma cell (HME protein levels are 4.50-7.15fold increased in gastric carcinoma samples compared with the non-cancerous controls); macrophage; stomach (HME is expressed in chronic gastritis with atypical hyperplasia and normal gastric epithelium mucosa. HME protein levels are 4.50-7.15fold increased in gastric carcinoma samples compared with the non-cancerous controls)
Subunits: x * 54000, pro-MMP-12, x * 29000, mature active MMP-12
Molecular weight: 29000 Da (x * 54000, pro-MMP-12, x * 29000, mature active MMP-12); 54000 Da (x * 54000, pro-MMP-12, x * 29000, mature active MMP-12)
Application: diagnostics (overexpression of HME is strongly correlated with the reduced angiogenesis and vascular invasion of gastric carcinoma, and may serve as a useful predictive indicator in patients with this disease)
Names used: HME; Human macrophage metalloelastase; matrix metalloproteinase 12; MMP-12

Boyd, S.; Virolainen, S.; Paerssinen, J.; Skoog, T.; van Hogerlinden, M.; Latonen, L.; Kylloenen, L.; Toftgard, R.; Saarialho-Kere, U. MMP-10 (Stromelysin-2) and MMP-21 in human and murine squamous cell cancer (2009), Exp. Dermatol., 18, 1044-1052.
Organisms: Homo sapiens
Function: physiological function (macrophage-derived MMP-12 may activate angiostatin and function in host response. MMP-12 expression in cancer cells correlates with tumor aggressiveness)
Expression: up-regulated (UV radiation is known to induce the expression of MMP-12 in skin)
Source tissue: commercial preparation; macrophage; skin; squamous cell carcinoma cell (16-50 SCCs, in situ detection, overview)
Names used: Matrix metalloproteinase-12; MMP-12

Lagente, V.; Le Quement, C.; Boichot, E. Macrophage metalloelastase (MMP-12) as a target for inflammatory respiratory diseases (2009), Expert Opin. Ther. Targets, 13, 287-295.
Organisms: Homo sapiens, Mus musculus
Protein: Balb/c and C57BL/6 mice [Mus musculus]
Natural substrates and products: Elastin + H2O -> ? [Mus musculus, Homo sapiens]
Substrates and products: alpha1-antitrypsin + H2O -> ? [Mus musculus, Homo sapiens]; Fibronectin + H2O -> ? [Mus musculus, Homo sapiens]; Gelatin + H2O -> ? [Mus musculus, Homo sapiens]; Laminin + H2O -> ? [Mus musculus, Homo sapiens]; MMP-12 has in vitro, a wide variety of potential substrates, including type IV collagen, fibronectin, laminin, and gelatin, as well as non-matrix proteins such as alpha1-antitrypsin and latent TNF-alpha [Mus musculus, Homo sapiens]; TNF-alpha + H2O -> ? [Mus musculus, Homo sapiens]; Type IV collagen + H2O -> ? [Mus musculus, Homo sapiens]
Inhibitors (-): TIMP-1 (a major fibrogenic effector in lungs. Indeed, upon fibrogenic stimuli, large amounts of TIMP-1 in the remodeling tissue are believed to contribute to the creation of a non-degrading environment, leading to the alteration of protease-anti-protease balance, extracellular matrix accumulation, and tissue fibrosis. MMP-12 deficiency does not seem to be involved in TIMP-1 regulation) [Mus musculus]
Function: physiological function (macrophage elastase is able to degrade extracellular matrix components such as elastin and is involved in tissue remodeling in inflammatory respiratory diseases such as chronic obstructive pulmonary diseases, including emphysema. MMP-12 is also involved in asthma and fibrosis. Inhibitors demonstrate a reduction in both the inflammatory process and airspace enlargement in lung tissue. MMP-12 plays a predominant role in the inflammatory process induced by cigarette smoke) [Homo sapiens]; physiological function (macrophage elastase is able to degrade extracellular matrix components such as elastin and is involved in tissue remodeling in inflammatory respiratory diseases such as chronic obstructive pulmonary diseases, including emphysema. MMP-12 is involved in fibrosis, mechanism, overview. Balb/c mice are resistant to the development of pulmonary fibrosis, while C57BL/6 mice are not, overview) [Mus musculus]
Expression: up-regulated (MMP-12 expression is upregulated by other matrix components such as hyaluronan fragments, cytokines, and growth factors, for example by TGF-beta, IFN-gamma and EGF, and serine proteases such as thrombin and plasmin) [Mus musculus, Homo sapiens]
Source tissue: epithelial cell (bronchial) [Homo sapiens]; lung [Mus musculus, Homo sapiens]; macrophage (alveolar) [Homo sapiens]; smooth muscle cell (airway) [Homo sapiens]
Post-translational modification: proteolytic modification (pro-MMP-12 is activated to mature MMP-12) [Mus musculus, Homo sapiens]
Variants: development of pulmonary fibrosis in MMP-12 -/- knockout mice [Mus musculus]
Subunits: x * 54000, pro-MMP-12, x * 22000, active mature MMP-12 [Homo sapiens]
Molecular weight: 22000 Da (x * 54000, pro-MMP-12, x * 22000, active mature MMP-12) [Homo sapiens]; 54000 Da (x * 54000, pro-MMP-12, x * 22000, active mature MMP-12) [Homo sapiens]
Application: pharmacology (MMP-12 plays a predominant role in the inflammatory process induced by cigarette smoke, and therefore is potentially an important therapeutic target for the treatment of chronic obstructive pulmonary diseases) [Homo sapiens]
Names used: macrophage metalloelastase [Mus musculus, Homo sapiens]; MMP-12 [Mus musculus, Homo sapiens]

Kaner, R.J.; Santiago, F.; Crystal, R.G. Up-regulation of alveolar macrophage matrix metalloproteinases in HIV1(+) smokers with early emphysema (2009), J. Leukoc. Biol., 86, 913-922.
Organisms: Homo sapiens
Natural substrates and products: Elastin + H2O -> ? (a key structural component of the lung extracellular matrix)
Substrates and products: Elastin + H2O -> ?
Function: malfunction (degradation of elastin is central to the pathogenesis of emphysema)
Localisation: extracellular; extracellular matrix
Source tissue: epithelial lining fluid; lung (increased expression of alveolar mucosa macrophage MMP-12 in HIV-healthy smokers compared to HIV1- healthy nonsmokers. MMP-12 expression is further significantly increased in HIV1- smokers with early emphysema in comparison with both HIV1- healthy nonsmokers and HIV1- healthy smokers. Expression of alveolar mucosa MMP-12 is further increased in HIV1+ smokers with early emphysema over and above the increase in HIV1- smokers with early emphysema)
Post-translational modification: proteolytic modification (MMP-12 is activated from a pro-MMP-12 form)
Subunits: x * 22000, active MMP-12
Molecular weight: 22000 Da (x * 22000, active MMP-12)
Cloning: expression analysis
Names used: macrophage matrix metalloproteinase; MMP-12

He, J.Q.; Campagne, M.L. Macrophage metalloelastase: stretching therapeutic opportunities (2009), J. Mol. Cell Biol., 1, 55-57.
Organisms: Mus musculus
Natural substrates and products: MMP12 has a direct bactericidal activity but is unable to kill certain bacteria such as those that have the ability to escape the phagosome, which is exerted by the C-terminal domain, that also alone shows bacterial killing activity
Substrates and products: Elastin + H2O -> ?; Fibronectin + H2O -> ?; Gelatin + H2O -> ?; MMP12, through the catalytic domain, can cleave a variety of substrates in addition to elastin such as type IV collagen, fibronectin, and gelatin in in vitro assays; Type IV collagen + H2O -> ?
Metals and ions: Zn2+ (dependent on)
Inhibitors (-): MMP inhibitors applied in animal models of emphysema are successful in reducing lung inflammation
Function: malfunction (MMP12 is implicated in inflammatory respiratory disorders such as asthma, pulmonary fibrosis and chronic obstructive pulmonary disease, with a critical role of MMP12 in the development of emphysema. MMP inhibitors applied in animal models of emphysema are successful in reducing lung inflammation); physiological function (MMP12 is a lead player in the direct killing of bacteria sequestered in the phagolysosomes. MMP12 aggregates onto the bacteria that are trapped inside the phagolysosomes and disrupts the cell wall constituents, resulting in bacterial death, overview)
Localisation: extracellular; intracellular; MMP12, in contrast to other MMPs, can act intracellularly rather than extracellularly. The majority of MMP12 is secreted, MMP12 might then bind to the bacteria outside the cell prior to phagocytosis; phagolysosome
Source tissue: epithelium; lung (preferential expression of MMP12 in lung macrophages. MMP12 is predominantly produced by airway epithelia and alveolar macrophages); macrophage (alveolar)
Post-translational modification: proteolytic modification (MMP12 is produced and secreted as a latent pro-enzyme. The pro-domain keeps pro-MMP12 in a catalytically inactive state. After cleavage of the pro-domain, MMP12 becomes proteolytically active. MMP-12 undergoes further processing leading to C-terminal domain shedding, resulting in the mature active form of MMP12)
Variants: mice lacking MMP12 have impaired ability to destroy bacteria in the phagolysosomes and die as a result of uncontrolled spread of the infection. The increased mortality is observed when the bacteria are injected through the airway, but not when the bacteria are injected into the blood
Subunits: pro-MMP-12 contains an N-terminal pro-domain, a catalytic domain, and a C-terminal hemopexin-like domain. The pro-domain is cleaved during maturation. The catalytic domain is essential for the substrate-converting activities of MMPs. Since MMP12 without C-terminal domain is still enzymatically active, the MMP12 C-terminal domain seems not to be required for substrate catalysis. A peptide sequence in the C-terminal domain is responsible for the anti-bacterial activity of MMP-12, but the catalytic domain is not required for the bactericidal property of MMP12, overview
Names used: macrophage metalloelastase; MMP12; MMP12 is a member of the MMP family

Houghton, A.M.; Hartzell, W.O.; Robbins, C.S.; Gomis-Rueth, F.X.; Shapiro, S.D. Macrophage elastase kills bacteria within murine macrophages (2009), Nature, 460, 637-641.
Organisms: Mus musculus
Natural substrates and products: MMP12 is involved in bacterial clearance. Intracellular stores of MMP12 are mobilized to macrophage phagolysosomes after the ingestion of bacterial pathogens. Once inside phagolysosomes, MMP12 adheres to bacterial cell walls where it disrupts cellular membranes resulting in bacterial death. The bacterial killing requires the SR20 sequence, 344-SRNQLFLFKDEKYWLINNLV-363, which alone is also active, but shorter four-amino-acid peptides, Ser-Gly-Arg-Gln, Lys-Asp-Asp-Lys and Lys-Asp-Glu-Lys, do not show antimicrobial activity, suggesting that the loop structure of the protein is required for bacterial killing
Function: physiological function (MMP12 is involved in bacterial clearance. Intracellular stores of MMP12 are mobilized to macrophage phagolysosomes after the ingestion of bacterial pathogens. Once inside phagolysosomes, MMP12 adheres to bacterial cell walls where it disrupts cellular membranes resulting in bacterial death. The bacterial killing requires the SR20 sequence, 344-SRNQLFLFKDEKYWLINNLV-363, which alone is also active, but shorter four-amino-acid peptides, Ser-Gly-Arg-Gln, Lys-Asp-Asp-Lys and Lys-Asp-Glu-Lys, do not show antimicrobial activity, suggesting that the loop structure of the protein is required for bacterial killing. MMP12 is implicated in several disease processes, including emphysema)
Localisation: phagolysosome (macrophage)
Source tissue: macrophage (MMP12 is an enzyme predominantly expressed in mature tissue macrophages)
Variants: construction of a mutant peptide identical to SR-20, i.e. 344-SRNQLFLFKDEKYWLINNLV-363, except that the Lys-Asp-Glu-Lys motif found in mouse MMP12 is replaced by the human MMP9 sequence, Ser-Gly-Arg-Gln. The Lys-Asp-Glu-Lys motif is essential for the antimicrobial properties of mouse MMP12 C-terminal domain. Mmp12-/- mice exhibit impaired bacterial clearance and increased mortality when challenged with both Gram-negative and Gram-positive bacteria at macrophage-rich portals of entry, such as the peritoneum and lung
Subunits: the antimicrobial properties of MMP12 do not reside within its catalytic domain, but rather within the carboxy-terminal domain, which contains a unique four amino acid sequence on an exposed beta loop of the protein that is required for the observed antimicrobial activity, within the sequence designated SR-20, i.e. 344-SRNQLFLFKDEKYWLINNLV-363. Three-dimensional homology modeling of mouse MMP12 C-terminal domain, overview
pH optimum: 7.4 (antimicrobial activity assay at)
Temperature optimum: 37 °C (antimicrobial activity assay at)
Names used: matrix metalloproteinase 12; MMP12

Fulcher, Y.G.; Van Doren, S.R. Remote exosites of the catalytic domain of matrix metalloproteinase-12 enhance elastin degradation (2011), Biochemistry, 50, 9488-9499.
Organisms: Homo sapiens
Substrates and products: fEln-100 + H2O -> ? (alpha-elastin); Mca-Pro-Leu-Gly-Leu-Dpa-Ala-Arg-NH2 + H2O -> ? (soluble Knight's peptide substrate MCA-Pro-Leu-Gly-Leu-Dpa-Ala-Arg-NH2)
KM: 0.001 mM for fEln-100 (pH 7.5, 25°C, wild-type); 0.00109 mM for fEln-100 (pH 7.5, 25°C, mutant D124Q/A182G); 0.00114 mM for fEln-100 (pH 7.5, 25°C, mutant A182G); 0.00115 mM for fEln-100 (pH 7.5, 25°C, mutant M103F); 0.00115 mM for fEln-100 (pH 7.5, 25°C, mutant R117S); 0.00119 mM for fEln-100 (pH 7.5, 25°C, mutant D124Q/M156E/I180S); 0.00127 mM for fEln-100 (pH 7.5, 25°C, mutant D124Q/I180S); 0.0013 mM for fEln-100 (pH 7.5, 25°C, mutant I180S); 0.00135 mM for fEln-100 (pH 7.5, 25°C, mutant D124Q/M156E/F185Y); 0.00145 mM for fEln-100 (pH 7.5, 25°C, mutant D124Q/M156E/T205K); 0.00171 mM for fEln-100 (pH 7.5, 25°C, mutant D124Q/M156E/A182G); 0.00175 mM for fEln-100 (pH 7.5, 25°C, mutant D124Q); 0.00239 mM for fEln-100 (pH 7.5, 25°C, mutant M156E); 0.0034 mM for fEln-100 (pH 7.5, 25°C, mutant D124Q/M156E); 0.00399 mM for fEln-100 (pH 7.5, 25°C, mutant M156E/I180S); 0.00466 mM for fEln-100 (pH 7.5, 25°C, mutant M156E/A182G); 0.113 mM for Mca-Pro-Leu-Gly-Leu-Dpa-Ala-Arg-NH2 (pH 7.5, 25°C, mutant D124Q/M156E/T205K); 0.113 mM for Mca-Pro-Leu-Gly-Leu-Dpa-Ala-Arg-NH2 (pH 7.5, 25°C, mutant R117S); 0.118 mM for Mca-Pro-Leu-Gly-Leu-Dpa-Ala-Arg-NH2 (pH 7.5, 25°C, mutant M156E/A182G); 0.119 mM for Mca-Pro-Leu-Gly-Leu-Dpa-Ala-Arg-NH2 (pH 7.5, 25°C, mutant M156E/I180S); 0.124 mM for Mca-Pro-Leu-Gly-Leu-Dpa-Ala-Arg-NH2 (pH 7.5, 25°C, mutant D124Q/M156E); 0.125 mM for Mca-Pro-Leu-Gly-Leu-Dpa-Ala-Arg-NH2 (pH 7.5, 25°C, mutant D124Q); 0.125 mM for Mca-Pro-Leu-Gly-Leu-Dpa-Ala-Arg-NH2 (pH 7.5, 25°C, mutant M156E); 0.128 mM for Mca-Pro-Leu-Gly-Leu-Dpa-Ala-Arg-NH2 (pH 7.5, 25°C, mutant M103F); 0.129 mM for Mca-Pro-Leu-Gly-Leu-Dpa-Ala-Arg-NH2 (pH 7.5, 25°C, wild-type); 0.13 mM for Mca-Pro-Leu-Gly-Leu-Dpa-Ala-Arg-NH2 (pH 7.5, 25°C, mutant A182G); 0.135 mM for Mca-Pro-Leu-Gly-Leu-Dpa-Ala-Arg-NH2 (pH 7.5, 25°C, mutant D124Q/M156E/F185Y); 0.17 mM for Mca-Pro-Leu-Gly-Leu-Dpa-Ala-Arg-NH2 (pH 7.5, 25°C, mutant I180S); 0.18 mM for Mca-Pro-Leu-Gly-Leu-Dpa-Ala-Arg-NH2 (pH 7.5, 25°C, mutant D124Q/M156E/I180S); 0.194 mM for Mca-Pro-Leu-Gly-Leu-Dpa-Ala-Arg-NH2 (pH 7.5, 25°C, mutant D124Q/A182G); 0.202 mM for Mca-Pro-Leu-Gly-Leu-Dpa-Ala-Arg-NH2 (pH 7.5, 25°C, mutant D124Q/M156E/A182G); 0.241 mM for Mca-Pro-Leu-Gly-Leu-Dpa-Ala-Arg-NH2 (pH 7.5, 25°C, mutant D124Q/I180S)
kcat: 0.001 s-1 for fEln-100 (pH 7.5, 25°C, mutant D124Q/M156E/A182G); 0.001 s-1 for fEln-100 (pH 7.5, 25°C, mutant D124Q/M156E/I180S); 0.0018 s-1 for fEln-100 (pH 7.5, 25°C, mutant D124Q/A182G); 0.0024 s-1 for fEln-100 (pH 7.5, 25°C, mutant D124Q/I180S); 0.0037 s-1 for fEln-100 (pH 7.5, 25°C, mutant I180S); 0.0048 s-1 for fEln-100 (pH 7.5, 25°C, mutant D124Q/M156E/F185Y); 0.0052 s-1 for fEln-100 (pH 7.5, 25°C, mutant M156E/I180S); 0.0057 s-1 for fEln-100 (pH 7.5, 25°C, mutant A182G); 0.0065 s-1 for fEln-100 (pH 7.5, 25°C, mutant D124Q/M156E/T205K); 0.0072 s-1 for fEln-100 (pH 7.5, 25°C, mutant R117S); 0.0092 s-1 for fEln-100 (pH 7.5, 25°C, mutant M103F); 0.01 s-1 for fEln-100 (pH 7.5, 25°C, wild-type); 0.0117 s-1 for fEln-100 (pH 7.5, 25°C, mutant M156E); 0.0124 s-1 for fEln-100 (pH 7.5, 25°C, mutant D124Q); 0.0143 s-1 for fEln-100 (pH 7.5, 25°C, mutant D124Q/M156E); 0.021 s-1 for fEln-100 (pH 7.5, 25°C, mutant M156E/A182G); 6.8 s-1 for Mca-Pro-Leu-Gly-Leu-Dpa-Ala-Arg-NH2 (pH 7.5, 25°C, mutant M156E/I180S); 8.4 s-1 for Mca-Pro-Leu-Gly-Leu-Dpa-Ala-Arg-NH2 (pH 7.5, 25°C, mutant D124Q/M156E/A182G); 9.7 s-1 for Mca-Pro-Leu-Gly-Leu-Dpa-Ala-Arg-NH2 (pH 7.5, 25°C, mutant D124Q/M156E/I180S); 10.6 s-1 for Mca-Pro-Leu-Gly-Leu-Dpa-Ala-Arg-NH2 (pH 7.5, 25°C, mutant D124Q/A182G); 13.7 s-1 for Mca-Pro-Leu-Gly-Leu-Dpa-Ala-Arg-NH2 (pH 7.5, 25°C, mutant R117S); 15.6 s-1 for Mca-Pro-Leu-Gly-Leu-Dpa-Ala-Arg-NH2 (pH 7.5, 25°C, mutant A182G); 16.2 s-1 for Mca-Pro-Leu-Gly-Leu-Dpa-Ala-Arg-NH2 (pH 7.5, 25°C, mutant D124Q/I180S); 16.7 s-1 for Mca-Pro-Leu-Gly-Leu-Dpa-Ala-Arg-NH2 (pH 7.5, 25°C, mutant D124Q/M156E); 16.9 s-1 for Mca-Pro-Leu-Gly-Leu-Dpa-Ala-Arg-NH2 (pH 7.5, 25°C, mutant M156E); 17.1 s-1 for Mca-Pro-Leu-Gly-Leu-Dpa-Ala-Arg-NH2 (pH 7.5, 25°C, mutant D124Q); 17.2 s-1 for Mca-Pro-Leu-Gly-Leu-Dpa-Ala-Arg-NH2 (pH 7.5, 25°C, mutant M156E/A182G); 17.3 s-1 for Mca-Pro-Leu-Gly-Leu-Dpa-Ala-Arg-NH2 (pH 7.5, 25°C, wild-type); 18 s-1 for Mca-Pro-Leu-Gly-Leu-Dpa-Ala-Arg-NH2 (pH 7.5, 25°C, mutant D124Q/M156E/F185Y); 18 s-1 for Mca-Pro-Leu-Gly-Leu-Dpa-Ala-Arg-NH2 (pH 7.5, 25°C, mutant D124Q/M156E/T205K); 18.7 s-1 for Mca-Pro-Leu-Gly-Leu-Dpa-Ala-Arg-NH2 (pH 7.5, 25°C, mutant M103F); 24.1 s-1 for Mca-Pro-Leu-Gly-Leu-Dpa-Ala-Arg-NH2 (pH 7.5, 25°C, mutant I180S)
kcat/KM: 0.59 mM-1 s-1 for fEln-100 (pH 7.5, 25°C, mutant D124Q/M156E/A182G); 0.82 mM-1 s-1 for fEln-100 (pH 7.5, 25°C, mutant D124Q/M156E/I180S); 1.31 mM-1 s-1 for fEln-100 (pH 7.5, 25°C, mutant M156E/I180S); 1.66 mM-1 s-1 for fEln-100 (pH 7.5, 25°C, mutant D124Q/A182G); 1.855 mM-1 s-1 for fEln-100 (pH 7.5, 25°C, mutant D124Q/I180S); 2.86 mM-1 s-1 for fEln-100 (pH 7.5, 25°C, mutant I180S); 3.57 mM-1 s-1 for fEln-100 (pH 7.5, 25°C, mutant D124Q/M156E/F185Y); 4.21 mM-1 s-1 for fEln-100 (pH 7.5, 25°C, mutant D124Q/M156E); 4.5 mM-1 s-1 for fEln-100 (pH 7.5, 25°C, mutant D124Q/M156E/T205K); 4.65 mM-1 s-1 for fEln-100 (pH 7.5, 25°C, mutant M156E/A182G); 4.89 mM-1 s-1 for fEln-100 (pH 7.5, 25°C, mutant M156E); 4.97 mM-1 s-1 for fEln-100 (pH 7.5, 25°C, mutant A182G); 7.06 mM-1 s-1 for fEln-100 (pH 7.5, 25°C, mutant D124Q); 7.13 mM-1 s-1 for fEln-100 (pH 7.5, 25°C, mutant R117S); 8.04 mM-1 s-1 for fEln-100 (pH 7.5, 25°C, mutant M103F); 10.69 mM-1 s-1 for fEln-100 (pH 7.5, 25°C, wild-type); 51.57 mM-1 s-1 for Mca-Pro-Leu-Gly-Leu-Dpa-Ala-Arg-NH2 (pH 7.5, 25°C, mutant D124Q/M156E/A182G); 53.66 mM-1 s-1 for Mca-Pro-Leu-Gly-Leu-Dpa-Ala-Arg-NH2 (pH 7.5, 25°C, mutant D124Q/M156E/I180S); 54.61 mM-1 s-1 for Mca-Pro-Leu-Gly-Leu-Dpa-Ala-Arg-NH2 (pH 7.5, 25°C, mutant D124Q/A182G); 57.42 mM-1 s-1 for Mca-Pro-Leu-Gly-Leu-Dpa-Ala-Arg-NH2 (pH 7.5, 25°C, mutant M156E/I180S); 67.23 mM-1 s-1 for Mca-Pro-Leu-Gly-Leu-Dpa-Ala-Arg-NH2 (pH 7.5, 25°C, mutant D124Q/I180S); 120.1 mM-1 s-1 for Mca-Pro-Leu-Gly-Leu-Dpa-Ala-Arg-NH2 (pH 7.5, 25°C, mutant A182G); 120.8 mM-1 s-1 for Mca-Pro-Leu-Gly-Leu-Dpa-Ala-Arg-NH2 (pH 7.5, 25°C, mutant R117S); 133.4 mM-1 s-1 for Mca-Pro-Leu-Gly-Leu-Dpa-Ala-Arg-NH2 (pH 7.5, 25°C, mutant D124Q/M156E/F185Y); 133.8 mM-1 s-1 for Mca-Pro-Leu-Gly-Leu-Dpa-Ala-Arg-NH2 (pH 7.5, 25°C, wild-type); 134.7 mM-1 s-1 for Mca-Pro-Leu-Gly-Leu-Dpa-Ala-Arg-NH2 (pH 7.5, 25°C, mutant D124Q/M156E); 135.2 mM-1 s-1 for Mca-Pro-Leu-Gly-Leu-Dpa-Ala-Arg-NH2 (pH 7.5, 25°C, mutant M156E); 136.7 mM-1 s-1 for Mca-Pro-Leu-Gly-Leu-Dpa-Ala-Arg-NH2 (pH 7.5, 25°C, mutant D124Q); 141.8 mM-1 s-1 for Mca-Pro-Leu-Gly-Leu-Dpa-Ala-Arg-NH2 (pH 7.5, 25°C, mutant I180S); 145.4 mM-1 s-1 for Mca-Pro-Leu-Gly-Leu-Dpa-Ala-Arg-NH2 (pH 7.5, 25°C, mutant M156E/A182G); 146.3 mM-1 s-1 for Mca-Pro-Leu-Gly-Leu-Dpa-Ala-Arg-NH2 (pH 7.5, 25°C, mutant M103F); 159.7 mM-1 s-1 for Mca-Pro-Leu-Gly-Leu-Dpa-Ala-Arg-NH2 (pH 7.5, 25°C, mutant D124Q/M156E/T205K)
Variants: A164V (mutation inconsequential to elastolysis); A182G (mutant retains similar activity toward substrate MCA-Pro-Leu-Gly-Leu-Dpa-Ala-Arg-NH2 (Km and kcat similar to wild-type, kcat/Km), mutant shows strong decreased (kcat/Km) toward fEln-100 compared to wild-type); D124Q (mutant retains similar activity toward substrate MCA-Pro-Leu-Gly-Leu-Dpa-Ala-Arg-NH2 (Km and kcat similar to wild-type, kcat/Km), mutant shows decreased (kcat/Km) toward fEln-100 compared to wild-type); D124Q/A182G (combination of two well-separated mutations further reduces activity toward both fEln-100 and elastin-fluorescein compared to the single mutations, mutant shows decreased activity towards MCA-Pro-Leu-Gly-Leu-Dpa-Ala-Arg-NH2); D124Q/I180S (combination of two well-separated mutations further reduces activity toward both fEln-100 and elastin-fluorescein compared to the single mutations, mutant shows decreased activity towards MCA-Pro-Leu-Gly-Leu-Dpa-Ala-Arg-NH2); D124Q/M156E (combination of two well-separated mutations further reduces activity toward both fEln-100 and elastin-fluorescein compared to the single mutations, mutant retains wild-type activity towards MCA-Pro-Leu-Gly-Leu-Dpa-Ala-Arg-NH2); D124Q/M156E/A182G (mutant confers a significantly greater loss of catalytic efficiency in digesting fEln-100 than the parental double mutant D124Q/M156E, catalytic activity toward MCA-Pro-Leu-Gly-Leu-Dpa-Ala-Arg-NH2 is highly decreased compared to wild-type, compared to triple mutant D124Q/M156E/F185Y and D124Q/M156E/T205K catalytic efficacy toward fEln-100 is highly decreased); D124Q/M156E/F185Y (mutant confers a significantly greater loss of catalytic efficiency in digesting fEln-100 than the parental double mutant D124Q/M156E, catalytic activity toward MCA-Pro-Leu-Gly-Leu-Dpa-Ala-Arg-NH2 is not affected compared to wild-type, compared to triple mutant D124Q/M156E/I180S and D124Q/M156E/A182G catalytic efficacy toward fEln-100 is moderately decreased); D124Q/M156E/I180S (mutant confers a significantly greater loss of catalytic efficiency in digesting fEln-100 than the parental double mutant D124Q/M156E, catalytic activity toward MCA-Pro-Leu-Gly-Leu-Dpa-Ala-Arg-NH2 is highly decreased compared to wild-type, compared to triple mutant D124Q/M156E/F185Y and D124Q/M156E/T205K catalytic efficacy toward fEln-100 is highly decreased); D124Q/M156E/T205K (mutant confers a significantly greater loss of catalytic efficiency in digesting fEln-100 than the parental double mutant D124Q/M156E, catalytic activity toward MCA-Pro-Leu-Gly-Leu-Dpa-Ala-Arg-NH2 is not affected compared to wild-type, compared to triple mutant D124Q/M156E/I180S and D124Q/M156E/A182G catalytic efficacy toward fEln-100 is moderately decreased); D200E (mutation inconsequential to elastolysis); G166R (mutation inconsequential to elastolysis); I180S (mutant retains similar activity toward substrate MCA-Pro-Leu-Gly-Leu-Dpa-Ala-Arg-NH2 (Km and kcat similar to wild-type, kcat/Km), mutant shows strong decreased (kcat/Km) toward fEln-100 compared to wild-type); I255V (mutation inconsequential to elastolysis); K148T (mutation inconsequential to elastolysis); M103F (mutant retains similar activity toward substrate MCA-Pro-Leu-Gly-Leu-Dpa-Ala-Arg-NH2 (Km and kcat similar to wild-type, kcat/Km), mutant shows decreased catalytic efficacy (kcat/Km) toward fEln-100 compared to wild-type); M156E (mutant retains similar activity toward substrate MCA-Pro-Leu-Gly-Leu-Dpa-Ala-Arg-NH2 (Km and kcat similar to wild-type, kcat/Km), mutant shows strong decreased (kcat/Km) toward fEln-100 compared to wild-type); M156E/A182G (kcat (fEln-100) is twice that of wild-type, mutant retains wild-type activity towards MCA-Pro-Leu-Gly-Leu-Dpa-Ala-Arg-NH2); M156E/I180S (combination of two well-separated mutations further reduces activity toward both fEln-100 and elastin-fluorescein compared to the single mutations, mutant shows decreased activity towards MCA-Pro-Leu-Gly-Leu-Dpa-Ala-Arg-NH2); N153Y (mutation inconsequential to elastolysis)
Variants: R117S (mutant retains similar activity toward substrate MCA-Pro-Leu-Gly-Leu-Dpa-Ala-Arg-NH2 (Km and kcat similar to wild-type, kcat/Km), mutant shows decreased (kcat/Km) toward fEln-100 compared to wild-type); S142E (mutation inconsequential to elastolysis); V144A (mutation inconsequential to elastolysis); V162S (mutation inconsequential to elastolysis); Y132A (mutation inconsequential to elastolysis)
pH optimum: 7.5 (assay at)
Temperature optimum: 37 °C (assay at)
Names used: MMP-12

Taddese, S.; Jung, M.; Ihling, C.; Heinz, A.; Neubert, R.; Schmelzer, C. MMP-12 catalytic domain recognizes and cleaves at multiple sites in human skin collagen type I and type III (2010), Biochim. Biophys. Acta, 1804, 731-739.
Organisms: Homo sapiens
Substrates and products: Collagen type I + H2O -> ? (the potential of MMP-12 in recognizing sites in human skin collagen types I and III has been investigated. The catalytic domain of MMP-12 binds to the triple helix and cleaves the typical sites -Gly775-Leu776- in alpha-2 type I collagen and -Gly775-Ile776- in alpha-1 type I and type III collagens and at multiple other sites in both collagen types. The region around these typical sites contains comparatively less prolines, of which some have been proven to be only partially hydroxylated); Collagen type III + H2O -> ? (the potential of MMP-12 in recognizing sites in human skin collagen types I and III has been investigated. The catalytic domain of MMP-12 binds to the triple helix and cleaves the typical sites -Gly775-Leu776- in alpha-2 type I collagen and -Gly775-Ile776- in alpha-1 type I and type III collagens and at multiple other sites in both collagen types. The region around these typical sites contains comparatively less prolines, of which some have been proven to be only partially hydroxylated)
pH optimum: 7.5 (assay at)
Temperature optimum: 33 °C (assay at)
Cloning: expressed in Escherichia coli
Names used: MMP-12

Badland, M.; Compere, D.; Courte, K.; Dublanchet, A.C.; Blais, S.; Manage, A.; Peron, G.; Wrigglesworth, R. Thiophene and bioisostere derivatives as new MMP12 inhibitors (2011), Bioorg. Med. Chem. Lett., 21, 528-530.
Organisms: Homo sapiens
Inhibitors (-): (3R)-3-([[4-(4'-acetylbiphenyl-4-yl)-5-fluorothiophen-2-yl]carbonyl]amino)-3-phenylpropanoic acid; (3R)-3-[([5-fluoro-4-[4-(pyridin-4-yl)phenyl]thiophen-2-yl]carbonyl)amino]-3-phenylpropanoic acid; (3R)-3-[([5-fluoro-4-[4-(trifluoromethoxy)phenyl]thiophen-2-yl]carbonyl)amino]-3-phenylpropanoic acid; N-[(1R)-3-amino-3-oxo-1-phenylpropyl]-5-fluoro-4-[4-(trifluoromethoxy)phenyl]thiophene-2-carboxamide; trans-4-[([[4-(4'-acetylbiphenyl-4-yl)-5-fluorothiophen-2-yl]carbonyl]amino)methyl]cyclohexanecarboxylic acid; trans-4-[[([3-[4-(trifluoromethoxy)phenyl]-1,2-thiazol-5-yl]carbonyl)amino]methyl]cyclohexanecarboxylic acid; trans-4-[[([4-[4-(trifluoromethoxy)phenyl]thiophen-2-yl]carbonyl)amino]methyl]cyclohexanecarboxylic acid; trans-4-[[([5-fluoro-4-[4-(trifluoromethoxy)phenyl]thiophen-2-yl]carbonyl)amino]methyl]cyclohexanecarboxylic acid; trans-4-[[([5-[4-(trifluoromethoxy)phenyl]-1,2-thiazol-3-yl]carbonyl)amino]methyl]cyclohexanecarboxylic acid
IC50: 0.000007 mM for trans-4-[([[4-(4'-acetylbiphenyl-4-yl)-5-fluorothiophen-2-yl]carbonyl]amino)methyl]cyclohexanecarboxylic acid (pH and temperature not specified in the publication); 0.000013 mM for (3R)-3-[([5-fluoro-4-[4-(pyridin-4-yl)phenyl]thiophen-2-yl]carbonyl)amino]-3-phenylpropanoic acid (pH and temperature not specified in the publication); 0.000024 mM for (3R)-3-([[4-(4'-acetylbiphenyl-4-yl)-5-fluorothiophen-2-yl]carbonyl]amino)-3-phenylpropanoic acid (pH and temperature not specified in the publication); 0.000085 mM for N-[(1R)-3-amino-3-oxo-1-phenylpropyl]-5-fluoro-4-[4-(trifluoromethoxy)phenyl]thiophene-2-carboxamide (pH and temperature not specified in the publication); 0.00014 mM for trans-4-[[([5-fluoro-4-[4-(trifluoromethoxy)phenyl]thiophen-2-yl]carbonyl)amino]methyl]cyclohexanecarboxylic acid (pH and temperature not specified in the publication); 0.0002 mM for (3R)-3-[([5-fluoro-4-[4-(trifluoromethoxy)phenyl]thiophen-2-yl]carbonyl)amino]-3-phenylpropanoic acid (pH and temperature not specified in the publication); 0.0004 mM for trans-4-[[([4-[4-(trifluoromethoxy)phenyl]thiophen-2-yl]carbonyl)amino]methyl]cyclohexanecarboxylic acid (pH and temperature not specified in the publication); 0.0036 mM for trans-4-[[([3-[4-(trifluoromethoxy)phenyl]-1,2-thiazol-5-yl]carbonyl)amino]methyl]cyclohexanecarboxylic acid (pH and temperature not specified in the publication); 0.031 mM for trans-4-[[([5-[4-(trifluoromethoxy)phenyl]-1,2-thiazol-3-yl]carbonyl)amino]methyl]cyclohexanecarboxylic acid (pH and temperature not specified in the publication)
Names used: MMP-12

Liang, X.; Arunima, A.; Zhao, Y.; Bhaskaran, R.; Shende, A.; Byrne, T.S.; Fleeks, J.; Palmier, M.O.; Van Doren, S.R. Apparent tradeoff of higher activity in MMP-12 for enhanced stability and flexibility in MMP-3 (2010), Biophys. J., 99, 273-283.
Organisms: Homo sapiens
Substrates and products: DQ-collagen I + H2O -> ?; DQ-collagen IV + H2O -> ?; elastin fELN-125 + H2O -> ?; Mca-Pro-Leu-Gly-Leu-Dpa-Ala-Arg-NH2 + H2O -> ?; triple helical peptide alpha1(V) + H2O -> ? (collagen V fibrils)
kcat/KM: 9.8 mM-1 s-1 for elastin fELN-125 (pH 7.5, 25°C); 29.2 mM-1 s-1 for DQ-collagen IV (pH 7.5, 25°C); 34.6 mM-1 s-1 for DQ-collagen I (pH 7.5, 25°C); 55.4 mM-1 s-1 for triple helical peptide alpha1(V) (pH 7.5, 25°C); 133.8 mM-1 s-1 for Mca-Pro-Leu-Gly-Leu-Dpa-Ala-Arg-NH2 (pH 7.5, 25°C)
Variants: E219A (NMR studies used MMP-12 preserved by E219A substitution of the general base)
Stability: catalytic domain of MMP-12 exhibits higher activity, more rigidity of its backbone, and lower folding stability than its counterpart of the MMP-3 catalytic domain that has more internal motions throughout
Names used: MMP-12

Wei, P.C.; Tsai, C.H.; Chiu, P.S.; Lai, S.C. Matrix metalloproteinase-12 leads to elastin degradation in BALB/c mice with eosinophilic meningitis caused by Angiostrongylus cantonensis (2011), Int. J. Parasitol., 41, 1175-1183.
Organisms: Mus musculus
Substrates and products: Elastin + H2O -> ?
Function: physiological function (MMP-12 leads to elastin degradation in BALB/c mice with eosinophilic meningitis caused by Angiostrongylus cantonensis)
Expression: up-regulated (MMP-12/tissue inhibitor of metalloproteinase-1 ratio is significantly increased in the CSF of Angiostrongylus cantonensis-infected mice from day 10 p.i., and reaches high levels on days 20 and 25 p.i. MMP-12 production is correlated with elastin degradation, eosinophil count, blood-CSF barrier permeability and pathological changes in the subarachnoid space)
Source tissue: cerebrovascular endothelial cell (MMP-12/tissue inhibitor of metalloproteinase-1 ratio is significantly increased in the CSF of Angiostrongylus cantonensis-infected mice from day 10 p.i., and reaches high levels on days 20 and 25 p.i. MMP-12 production is correlated with elastin degradation, eosinophil count, blood-CSF barrier permeability and pathological changes in the subarachnoid space)
Names used: MMP-12